Receptor: NTSR1
Organism: Homo sapiens
Protein name: Neurotensin receptor type 1

Ligands in cell-cell communication lists:
NTS (Neurotensin/neuromedin N): listed by Baccin 2019 (via LIANA), CellChatDB (via LIANA), CellChatDB v2, CellPhoneDB (via LIANA), CellPhoneDB v5, CellTalkDB, Cellinker (via LIANA), ConnectomeDB2025, EMBRACE (via LIANA), Guide to Pharmacology (via LIANA), HPMR (via LIANA), LIANA consensus, LRdb, NeuronChatDB, NicheNet v1, NicheNet v2, OmniPath ligrecextra, Pavlicev 2017, Qiao 2014, Ramilowski 2015, connectomeDB2020, iTALK; NTS signalling; secreted signaling; KEGG: hsa04080; Signaling by Neurotensin; ligand-receptor; Neuropeptide; secreted ligand; literature supported; stimulation; PMID 11811984, 1331689, 1694443, 11723247, 10930533, 11559354, 16087676, 11801734, 17620610, 23597562, 31945771, 23140271
(-)-Morphine: listed by MetaLinksDB; metabolite binding; score 382
2-Arachidonyl Glycerol ether: listed by MetaLinksDB; metabolite binding; score 205
AGT (Angiotensinogen): listed by NicheNet v1; predicted
ANXA1 (Annexin A1): listed by NicheNet v1; predicted
APP (Amyloid-beta precursor protein): listed by NicheNet v1; predicted
AVP (Vasopressin-neurophysin 2-copeptin): listed by NicheNet v1; predicted
Acetaldehyde: listed by MetaLinksDB; metabolite binding; score 322
Acetylcholine: listed by MetaLinksDB; metabolite activation; score 921
Adenosine: listed by MetaLinksDB; metabolite binding; score 237
Alfentanil: listed by MetaLinksDB; metabolite binding; score 273
Amitriptyline: listed by MetaLinksDB; metabolite binding; score 286
Amoxapine: listed by MetaLinksDB; metabolite binding; score 214
Amphetamine: listed by MetaLinksDB; metabolite binding; score 521
Anandamide: listed by MetaLinksDB; metabolite binding; score 211
CCK (Cholecystokinin): listed by NicheNet v1; predicted
Carvedilol: listed by MetaLinksDB; metabolite binding; score 274
Chlorpromazine: listed by MetaLinksDB; metabolite binding; score 267
Ciprofloxacin: listed by MetaLinksDB; metabolite binding; score 282
Clenbuterol: listed by MetaLinksDB; metabolite binding; score 276
Cyclohexylamine: listed by MetaLinksDB; metabolite binding; score 307
D-Mannose: listed by MetaLinksDB; metabolite binding; score 322
Desipramine: listed by MetaLinksDB; metabolite binding; score 280
Dopamine: listed by MetaLinksDB; metabolite binding; score 342; score 343
EDN1 (Endothelin-1): listed by NicheNet v1; predicted
EDN2 (Endothelin-2): listed by NicheNet v1; predicted
EDN3 (Endothelin-3): listed by NicheNet v1; predicted
F2 (Prothrombin): listed by NicheNet v1; predicted
GAST (Gastrin): listed by NicheNet v1; predicted
GCG (Pro-glucagon): listed by NicheNet v1; predicted
GHRL (Appetite-regulating hormone): listed by NicheNet v1; predicted
GNRH1 (Progonadoliberin-1): listed by NicheNet v1; predicted
GRP (Gastrin-releasing peptide): listed by NicheNet v1; predicted
Glycine: listed by MetaLinksDB; metabolite binding; score 742
HCRT (Hypocretin neuropeptide precursor): listed by NicheNet v1; predicted
Histamine: listed by MetaLinksDB; metabolite binding; score 935; metabolite activation
KISS1 (Metastasis-suppressor KiSS-1): listed by NicheNet v1; predicted
KNG1 (Kininogen-1): listed by NicheNet v1; predicted
NMB (Neuromedin-B): listed by NicheNet v1; predicted
NMS (Neuromedin-S): listed by NicheNet v1; predicted
NMU (Neuromedin-U): listed by NicheNet v1; predicted
NPFF (Pro-FMRFamide-related neuropeptide FF): listed by NicheNet v1; predicted
NPS (Neuropeptide S): listed by NicheNet v1; predicted
Norepinephrine: listed by MetaLinksDB; metabolite binding; score 922
Nortriptyline: listed by MetaLinksDB; metabolite binding; score 286
OXT (Oxytocin-neurophysin 1 proprotein): listed by NicheNet v1; predicted
Oxymetazoline: listed by MetaLinksDB; metabolite binding; score 270
PA(16:0/16:0): listed by MetaLinksDB; metabolite binding; score 322
PE(16:0/16:0): listed by MetaLinksDB; metabolite binding; score 322
PMCH (Pro-MCH): listed by NicheNet v1; predicted
PROK1 (Prokineticin-1): listed by NicheNet v1; predicted
PROK2 (Prokineticin-2): listed by NicheNet v1; predicted
Palmitic acid: listed by MetaLinksDB; metabolite binding; score 945; metabolite activation
Polyoxyethylene 40 monostearate: listed by MetaLinksDB; metabolite binding; score 287
Prazosin: listed by MetaLinksDB; metabolite binding; score 366
Prostaglandin E1: listed by MetaLinksDB; metabolite binding; score 271
Prostaglandin E2: listed by MetaLinksDB; metabolite binding; score 928
QRFP (Orexigenic neuropeptide QRFP): listed by NicheNet v1; predicted
Retinal: listed by MetaLinksDB; metabolite binding; score 322
SAA1 (Serum amyloid A-1 protein): listed by NicheNet v1; predicted
Serotonin: listed by MetaLinksDB; metabolite binding; score 938
TAC1 (Protachykinin-1): listed by NicheNet v1; predicted
TAC3 (Tachykinin-3): listed by NicheNet v1; predicted
TRH (Pro-thyrotropin-releasing hormone): listed by NicheNet v1; predicted
Tamsulosin: listed by MetaLinksDB; metabolite binding; score 325
Thioproperazine: listed by MetaLinksDB; metabolite binding; score 275
Thromboxane A2: listed by MetaLinksDB; metabolite inhibition; score 921
Thymidine: listed by MetaLinksDB; metabolite binding; score 205
Trazodone: listed by MetaLinksDB; metabolite binding; score 209
Trehalose: listed by MetaLinksDB; metabolite binding; score 322
UTS2 (Urotensin-2): listed by NicheNet v1; predicted
UTS2B (Urotensin-2B): listed by NicheNet v1; predicted
Uridine 5'-diphosphate: listed by MetaLinksDB; metabolite binding; score 917
Valsartan: listed by MetaLinksDB; metabolite binding; score 417; metabolite activation
XCL1 (Lymphotactin): listed by NicheNet v1; predicted
XCL2 (Cytokine SCM-1 beta): listed by NicheNet v1; predicted
beta-Ionone: listed by MetaLinksDB; metabolite binding; score 322